Type: protein
Organism: Homo sapiens

Curated causal relations that act on it:
- CIB1 (Calcium and integrin-binding protein 1) up-regulates the activity of [this protein] by binding.
  Evidence (PMID 11756406; Cricetulus griseus, CHO cell): The small GTPase Rac3 interacts with the integrin-binding protein CIB and promotes integrin alpha(IIb)beta(3)-mediated adhesion and spreading
- GATA1 (Erythroid transcription factor) increases the expression of [this protein] by transcriptional regulation (indirect).
  Evidence (PMID 17725493; Homo sapiens): We and others have previously shown that RUNX1 and GATA-1 physically interact and cooperate in the activation of megakaryocytic promoters such as alpha IIb integrin and glycoprotein Ibalpha.
- RUNX1 (Runt-related transcription factor 1) increases the expression of [this protein] by transcriptional regulation (indirect).
  Evidence (PMID 17725493; Homo sapiens): We and others have previously shown that RUNX1 and GATA-1 physically interact and cooperate in the activation of megakaryocytic promoters such as alpha IIb integrin and glycoprotein Ibalpha.

Regulated entity: ITGA2B
Identifier: P08514
Protein name: Integrin alpha-IIb